Organism: Homo sapiens
Type: enzyme
Location: Multi-pass membrane protein; Vacuole membrane
General function: Involved in hydrogen ion transmembrane transporter activity
Specific function: Proton-conducting pore forming subunit of the membrane integral V0 complex of vacuolar ATPase. V-ATPase is responsible for acidifying a variety of intracellular compartments in eukaryotic cells
Domains: ATP-synt_C (PF00137)

## Associated metabolites
Adenosine triphosphate; ADP; Phosphate; Water

## Gene Ontology
Component: proton-transporting atp synthase complex, coupling factor f(o); macromolecular complex; protein complex; proton-transporting v-type atpase, v0 domain; proton-transporting two-sector atpase complex, proton-transporting domain
Function: transporter activity; transmembrane transporter activity; substrate-specific transmembrane transporter activity; ion transmembrane transporter activity; cation transmembrane transporter activity; inorganic cation transmembrane transporter activity; monovalent inorganic cation transmembrane transporter activity; hydrogen ion transmembrane transporter activity
Process: nucleotide metabolic process; nucleoside phosphate metabolic process; atp synthesis coupled proton transport; metabolic process; nucleobase, nucleoside and nucleotide metabolic process; nucleobase, nucleoside, nucleotide and nucleic acid metabolic process; cellular nitrogen compound metabolic process; atp biosynthetic process; nitrogen compound metabolic process; purine nucleotide metabolic process; purine nucleotide biosynthetic process; purine nucleoside triphosphate biosynthetic process; purine ribonucleoside triphosphate biosynthetic process

## References
PMID 15489334, PMID 1709739, PMID 1532310, PMID 7636472, PMID 11543633, PMID 18298843

Protein: V-type proton ATPase 16 kDa proteolipid subunit (gene ATP6V0C, UniProt P27449, HMDBP01481, locus 16p13.3); also called V-ATPase 16 kDa proteolipid subunit, Vacuolar proton pump 16 kDa proteolipid subunit